Snw1: innate immunity interactions
Curated in InnateDB. Organism: Mus musculus.

VDR physically associates with Snw1 (physical association). pull down, PMID 11514567